Organism: Nocardiaceae
Source: RegPrecise 3
Regulator type: Transcription factor
Regulation mode: repressor
Genomes: Rhodococcus sp. RHA1 (16 genes); Rhodococcus erythropolis PR4 (10 genes); Nocardia farcinica IFM 10152 (15 genes); Rhodococcus opacus B4 (16 genes)
Most common sites: ACCAACCGAACGTACGGTTATA, AATAACCGAATCTTCGGTCGGT, ACCGACCGAACGTACGGTGAAA, ACCAACCGATCATTCGGTAATA, TTTCACCGTACGTTCGGTCGGT, ACCGACCGAAGATTCGGTTATT

Regulated gene orthologs, most conserved first:
- paaZ (Aldehyde dehydrogenase (EC 1.2.1.3), PaaZ): 4 of 4 genomes (RHA1_ro02864, RER_55550, nfa21550, ROP_25870)
- ethD (Possible ethyl tert-butyl ether degradation protein EthD): 4 of 4 genomes (RHA1_ro02865, RER_55560, nfa21540, ROP_25880)
- paaI (Phenylacetic acid degradation protein PaaI, thioesterase): 4 of 4 genomes (RHA1_ro02866, RER_55570, nfa21530, ROP_25890)
- paaA (Phenylacetate-CoA oxygenase, PaaA subunit): 4 of 4 genomes (RHA1_ro02859, RER_55500, nfa21610, ROP_25820)
- paaB (Phenylacetate-CoA oxygenase, PaaB subunit): 4 of 4 genomes (RHA1_ro02858, RER_55490, nfa21620, ROP_25810)
- paaC (Phenylacetate-CoA oxygenase, PaaC subunit): 4 of 4 genomes (RHA1_ro02857, RER_55480, nfa21630, ROP_25800)
- paaD (Phenylacetate-CoA oxygenase, PaaD subunit): 4 of 4 genomes (RHA1_ro02856, RER_55470, nfa21640, ROP_25790)
- paaE (Probable phenylacetic acid degradation NADH oxidoreductase paaE (EC 1.-.-.-)): 4 of 4 genomes (RHA1_ro02855, RER_55460, nfa21650, ROP_25780)
- paaK (Phenylacetate-coenzyme A ligase (EC 6.2.1.30)): 4 of 4 genomes (RHA1_ro02854, RER_55450, nfa21660, ROP_25770)
- paaR (Transcriptional regulator of phenylacetic acid degradation, TetR family): 4 of 4 genomes (RHA1_ro02633, RER_55540, nfa21560, ROP_23860)
- paaQ (Transcriptional regulator, AraC family): 3 of 4 genomes (RHA1_ro02853, nfa20960, ROP_25760)
- paaJ (Beta-ketoadipyl CoA thiolase (EC 2.3.1.-)): 3 of 4 genomes (RHA1_ro02863, nfa21570, ROP_25860)
- paaF (Enoyl-CoA hydratase (EC 4.2.1.17)): 3 of 4 genomes (RHA1_ro02862, nfa21580, ROP_25850)
- paaH (3-hydroxybutyryl-CoA dehydrogenase (EC 1.1.1.157)): 3 of 4 genomes (RHA1_ro02861, nfa21590, ROP_25840)
- paaG (Enoyl-CoA hydratase (EC 4.2.1.17)): 3 of 4 genomes (RHA1_ro02860, nfa21600, ROP_25830)
- paaT (Predicted phylacetic acid transporter PaaT): 2 of 4 genomes (RHA1_ro02082, ROP_17540)

Regulog: PaaR - Nocardiaceae
Biological process: Phenylacetic acid degradation
Effector: Phenylacetyl-CoA
Regulator family: TetR
